Organism: Homo sapiens
Source: KEGG-PC, pathway

Members (17):
- ALDOC, B4DDQ8, DERA, FBP1, G6PD, GPI, H6PD, PFKP, PGD, PGLS, PRPS2, RBKS, RGN, RPEL1, RPIA, TALDO1, TKTL2

Category: Pentose phosphate pathway